predicted L-xylulose 5-phosphate 3-epimerase (yiaR, b3582, UniProt P37679)

Organism: Escherichia coli K-12 MG1655
EC: 5.1.3.22

Pathways
Pentose and glucuronate interconversions (ec00040)

Reactions
L-Ribulose 5-phosphate => L-Xylulose 5-phosphate (PMID 22102590)

Metabolites
L-ribulose 5-phosphate; L-Ribulose 5-phosphate; L-Xylulose 5-phosphate